Kinetic measurements of one enzymatic reaction
Homo sapiens: aldehyde reductase (EC 1.1.1.21).
  forward direction; rate law Sequential ordered Bi Bi; recombinant; pH 7, 25 °C; concentration(NADPH) 0.0001 M, Km(4-Bromophenylglyoxal) 2e-06 M, kcat 1.667 s^-1, kcat/Km(4-Bromophenylglyoxal) 8.333e+05 M^-1 s^-1

Reaction: H+ + NADPH + 4-Bromophenylglyoxal <-> NADP+ + 4-Bromobenzoyl methanol (SABIO-RK)